ADGRE5
Organism: Homo sapiens
Identifier: P48960
Protein name: Adhesion G protein-coupled receptor E5

Regulation collected from pathway and interaction resources:
- CD55 (Complement decay-accelerating factor) activates ADGRE5 [CellChatDB, CellPhoneDB, CellTalkDB, Fantom5, HINT, HPMR, HPRD, Ramilowski2015, SIGNOR, STRING, Wang, connectomeDB2020, iTALK; PMID 31462748, 12417446, 10540231, 11297558, 33992645, 11]
- ITGAV+ITGB3 complex acts on ADGRE5 [CellChatDB, CellPhoneDB, ICELLNET; PMID 31462748, 15576472]
- LPAR1 (Lysophosphatidic acid receptor 1) acts on ADGRE5 [CellChatDB, ICELLNET; PMID 31462748, 21978933]
- THY1 (Thy-1 membrane glycoprotein) acts on ADGRE5 [CellChatDB, CellPhoneDB, ICELLNET; PMID 31462748, 22210915]
- ITGA5+ITGB1 complex acts on ADGRE5 [ICELLNET; PMID 15576472]
- ITGAV+ITGB1 complex acts on ADGRE5 [CellChatDB, CellPhoneDB; PMID 31462748]
- LPAR2 (Lysophosphatidic acid receptor 2) acts on ADGRE5 [CellChatDB; PMID 31462748]
- LPAR3 (Lysophosphatidic acid receptor 3) acts on ADGRE5 [CellChatDB; PMID 31462748]
- MYC (Myc proto-oncogene protein) inhibits ADGRE5 [SPIKE; PMID 17093053]
- SFTPD (Pulmonary surfactant-associated protein D) acts on ADGRE5 [CellChatDB, CellPhoneDB; PMID 31462748]
- SP1 (Transcription factor Sp1) activates ADGRE5 [SPIKE; PMID 18329191]
- AR (Androgen receptor) regulates transcription of ADGRE5 [HTRIdb; PMID 20610535]
- SP1 (Transcription factor Sp1) induces transcription of ADGRE5 [DoRothEA-A, ExTRI, GEREDB, HTRI, HTRIdb, TRRUST, DoRothEA confidence A; PMID 18329191]
- SP3 (Transcription factor Sp3) induces transcription of ADGRE5 [DoRothEA-A, ExTRI, GEREDB, HTRI, HTRIdb, TRRUST, DoRothEA confidence A; PMID 18329191]
- WT1 (Wilms tumor protein) induces transcription of ADGRE5 [TRRUST, DoRothEA confidence D; PMID 22313360]
- hsa-miR-126 targets the mRNA of ADGRE5 [miRTarBase; PMID 24274104]
- Binding partners, no direction known: SRC [DOMINO, SPIKE; PMID 17474147]

Intercellular roles and location: adhesion, cell adhesion, cell surface, cell surface ligand, extracellular, intracellular, ligand, matrix adhesion, plasma membrane, plasma membrane transmembrane, receptor, secreted, transmembrane